Ortholog: 8-amino-7-oxononanoate synthase
KEGG ortholog K00652
Symbol: bioF
EC: 2.3.1.47

## Reactions catalysed
* Pimeloyl-CoA + L-Alanine <=> 8-Amino-7-oxononanoate + CoA + CO2 (R03210)
* Pimeloyl-[acyl-carrier protein] + L-Alanine <=> 8-Amino-7-oxononanoate + Acyl-carrier protein + CO2 (R10124)

## Pathways
* Biotin metabolism (map00780)
* Metabolic pathways (map01100)
* Biosynthesis of cofactors (map01240)

## Modules
* Biotin biosynthesis, pimeloyl-ACP/CoA => biotin (M00123)
* Biotin biosynthesis, BioI pathway, long-chain-acyl-ACP => pimeloyl-ACP => biotin (M00573)
* Biotin biosynthesis, BioW pathway, pimelate => pimeloyl-CoA => biotin (M00577)
* Biotin biosynthesis, BioU pathway, pimeloyl-ACP/CoA => biotin (M00950)

## Functional classification
* KEGG Orthology (KO) > Brite Hierarchies > Protein families: metabolism > Amino acid related enzymes
* Enzymes > 2. Transferases > 2.3  Acyltransferases > 2.3.1  Transferring groups other than aminoacyl groups > 2.3.1.47  8-amino-7-oxononanoate synthase
* Amino acid related enzymes > Aminotransferase (transaminase) > Class II

## Genes in model organisms
* Arabidopsis thaliana (thale cress): BIOF
* Escherichia coli K-12 MG1655: bioF
* Bacillus subtilis subsp. subtilis 168: bioF
* Oryza sativa japonica (Japanese rice): 4327870, 4349380
* Mycobacterium tuberculosis H37Rv: bioF2, bioF1
* Pseudomonas aeruginosa PAO1: bioF
* Synechocystis sp. PCC 6803: bioF

## Cross-references
* COG: COG0156
* GO: 0008710

## References
* Lin S et al. Biotin synthesis begins by hijacking the fatty acid synthetic pathway. Nat Chem Biol 6:682-8 (2010) doi:10.1038/nchembio.420
* Pinon V et al. Biotin synthesis in plants. The first committed step of the pathway is catalyzed by a cytosolic 7-keto-8-aminopelargonic acid synthase. Plant Physiol 139:1666-76 (2005) doi:10.1104/pp.105.070144
